Pathway figure: Phase‑dependent evolution of mitochondrial dysfunction in neonatal HIE
Paper: Mitochondrial dysfunction in neonatal brain injury: from molecular mechanisms to therapeutic interventions. Chengqian Teng, et al. J Transl Med. 2026;24(NA). PMC13202918, F4

Caption: Phase‑dependent evolution of mitochondrial dysfunction in neonatal HIE. The upper panel depicts the temporal progression of hypoxic–ischemic brain injury from the primary phase (0–6 h) through the latent and secondary phases (hours to days) to the tertiary or remodeling phase (days to weeks/years). The four lower panels summarize the dominant mitochondrial abnormalities at each stage. During the primary phase, acute hypoxia–ischemia causes excitotoxicity, intracellular acidosis, loss of mitochondrial membrane potential, and an initial energy crisis characterized by oxidative phosphorylation collapse, ATP depletion, ionic imbalance, and early low‑level ROS generation. In the latent phase, cerebral high‑energy phosphates transiently recover, but mitochondria remain functionally unstable, with exacerbated oxidative stress, electron transport chain leak, sensitization of the mitochondrial permeability transition pore (mPTP), and emerging Drp1‑mediated fission. The secondary phase is marked by global mitochondrial collapse with sustained mPTP opening, a pronounced oxidative/nitrosative storm, severe Ca2 + overload, excessive fission with impaired fusion, and activation of multiple regulated cell death pathways, leading to delayed neuronal death. In the tertiary phase, surviving cells exhibit chronic mitochondrial quality‑control failure, including persistent fusion–fission imbalance, insufficient mitophagy and biogenesis, and mtDNA‑driven chronic inflammation (cGAS–STING activation), which are linked to long‑term cognitive and behavioral sequelae (created in https://biorender.com)
